Caption: Proposed mechanisms for the pro-tumor effects of propofol. Propofol enhances migration of breast cancer cells by increasing intracellular Ca2+ level and rearrangement of F-action. Propofol also promotes cell proliferation through Nrf2 pathway, and inhibits apoptosis by decreasing the expression of p53 and caspase-3
Paper: Effect of Propofol on breast Cancer cell, the immune system, and patient outcome. Ru Li, et al. BMC Anesthesiol. 2018;18:77. PMC6020422, F2
Pathway figure: Proposed mechanisms for the pro-tumor effects of propofol
